PSMC4 (proteasome (prosome, macropain) 26S subunit, ATPase, 4)
Signalling relations curated in SPIKE. Organism: Homo sapiens.

Member of: 26S proteosome (complex)
Interacts with: CMYA5 (Y2H) [PMID 17145710, 17353931]; PAICS (Y2H) [PMID 17145710, 17353931]; EPB41 (Y2H) [PMID 17145710, 17353931]; PAAF1 (Y2H) [PMID 17145710, 17353931]; PSMD1 (Y2H) [PMID 17145710, 17353931]; PSMC6 [PMID 19490896]; PSMD2 (Y2H) [PMID 17145710, 17353931]; PSMD4 (IP) [PMID 16990800]; PSMD7 (Y2H) [PMID 17145710, 17353931]; PSMC5 (IP) [PMID 16189514, 16713569, 17353931]; PSMD10 (IP) [PMID 16189514, 17353931]; PSMD13 (Y2H) [PMID 17145710, 17353931]; PSMD11 (Y2H) [PMID 17145710, 17353931]; GTPBP3 (IP) [PMID 17353931]; PRKAB1 (Y2H) [PMID 17145710, 17353931]; IKBKE (Y2H) [PMID 17145710, 17353931]; PSMC2 (IP) [PMID 16189514, 17353931]; HSP90B3P (IP) [PMID 17353931]; PSMC1 (Y2H) [PMID 17145710, 17353931]; PSMC3 (IP) [PMID 16713569, 17353931]; KRT33B (Y2H) [PMID 17145710, 17353931]; BAG2 (Y2H) [PMID 17145710, 17353931]; PSMD6 (Y2H) [PMID 17145710, 17353931]; HTR1E (Y2H) [PMID 17145710, 17353931]; TRIP6 (Y2H) [PMID 17145710, 17353931]
Interacts with: TRAF6 (Y2H) [PMID 17145710, 17353931]; TNFRSF1A (IP) [PMID 17353931]; RIOK3 (Y2H) [PMID 17145710, 17353931]